1-(2-trifluoromethoxyphenyl)-2-nitroethanone
Homo sapiens, Comparative Toxicogenomics Database, MeSH C576882

1-(2-trifluoromethoxyphenyl)-2-nitroethanone results in increased expression of mRNA:
- ABCG1, ABHD4, ACSL1, ANGPTL4, CYP1B1, DHX37, GABARAPL1, OSGIN1, SLC3A2, SLC7A11, SRXN1, TIPARP (PMID 25596134)

1-(2-trifluoromethoxyphenyl)-2-nitroethanone results in decreased expression of mRNA:
- ADCY1, CCNG2, LAMA3, NEDD9, SLCO2B1, SORL1, TP53INP1 (PMID 25596134)

1-(2-trifluoromethoxyphenyl)-2-nitroethanone affects the activity of protein:
- AHR (PMID 25596134)
